Pathway figure: Epigenetic mechanisms in breast cancer therapy and resistance
Paper: Epigenetic mechanisms in breast cancer therapy and resistance. Liliana Garcia-Martinez, et al. Nat Commun. 2021;12:1786. PMC7979820, F2
Candidate Homo sapiens genes, from OCR of the figure and alias matching: DKK3, SHH, PTCH1, CDH1, CTNNB1, GLI1, GSK3B

Caption: In normal mammary epithelium, DKK3 binds to LRP, a WNT pathway coactivator of Frizzled, which prevents the activation of the pathway in the presence of the WNT ligand. E-Cadherin binds to cytoplasmic β-catenin, which is degraded by GSK3β in the absence of WNT activation. The promoter of SHH (encoding the Hedgehog ligand SHH) is hypermethylated and the Hedgehog pathway is silenced. In breast cancer, however, the DKK3 promoter is hypermethylated, which leads to its downregulation. In the absence of DKK3, LRP can coactivate Frizzled in the presence of the WNT ligand, leading to phosphorylation of DSH, which inhibits GSK3β from degrading β-catenin. E-Cadherin is also downregulated via promoter methylation. In addition, the SHH promoter becomes hypomethylated, thereby upregulating the expression of SHH and activating the Hedgehog pathway via GLI1. Activation of the WNT and the Hedgehog pathways lead to stem cell renewal, EMT, metastasis, and tamoxifen resistance.
